# Cinerin II
KEGG compound C09846

[Properties]
- Formula: C21H28O5
- Exact mass: 360.1937
- Mol weight: 360.44

[Pathways]
- alpha-Linolenic acid metabolism (map00592)

[Classification]
- Phytochemical compounds > Terpenoids > Monoterpenoids (C10) > Others

[Cross-references]
- CAS: 121-20-0
- PubChem: 12033
- ChEBI: 3707
- KNApSAcK: C00003034
- J-GLOBAL: J108.003B
